Pathway figure: Major pathways associated with pancreatic ductal adenocarcinoma and site of action of current treatments
Paper: Advanced pancreatic ductal adenocarcinoma - Complexities of treatment and emerging therapeutic options. Chandra Diwakarla, et al. World J Gastroenterol. 2017 Apr 7;23(13):2276-2285. PMC5385394, Figure 1
Text mining of the figure suggests these Homo sapiens genes: EGFR, MTOR, SMAD4

Caption: Schematic of major pathways associated with pancreatic ductal adenocarcinoma and site of action of current treatments. Multiple pathways and receptors are associated with the development of pancreatic ductal adenocarcinoma (PDAC) including epidermal growth factor receptors (EGFR), human epidermal growth factor receptor 2 (Her2), and vascular endothelial growth factor receptor (VEGFR). All of these have important roles in the RAS/RAF/MEK/ERK and AKT/PI3K/mTOR pathways involved in cell growth. EGFR also has a role in the JAK/STAT pathway necessary for activation of signalling cascades and gene transcription. Transforming growth factor (TGF-β) is a multifunctional cytokine involved in various processes some of which are mediated by SMAD 4, a known mutation associated with development of PDAC. Current therapeutics target these processes at various sites.
